Ligand: Mfng
Organism: Mus musculus
Protein name: Beta-1,3-N-acetylglucosaminyltransferase manic fringe

Receptors in cell-cell communication lists:
- Notch1 (Neurogenic locus notch homolog protein 1): listed by Cain 2020, CellTalkDB, LIANA mouse consensus, OmniPath ligrecextra, Skelly 2018; stimulation; PMID 12486116, 10935626, 16713569
- Notch2 (Neurogenic locus notch homolog protein 2): listed by Cain 2020, ConnectomeDB2025, LIANA mouse consensus, OmniPath ligrecextra; inhibition; PMID 11346656